Relations of Homo sapiens VCAN-AS1 in Comparative Toxicogenomics Database, through Pathway Commons

VCAN-AS1 is affected by aristolochic acid A [PMID 33212167]; doxorubicin [PMID 29803840].